CsoR regulon
Rhodococcus sp. RHA1, RegPrecise 3

Biological process: Copper resistance
Effector: Copper ion, (Cu+)
Regulator family: CsoR
Regulator locus tag: RHA1_ro03538, RHA1_ro11208
Regulog: CsoR - Nocardiaceae
Regulator type: Transcription factor
Regulation mode: repressor
Size: 5 genes in 1 operons
Method: comparative genomics reconstruction; positions are relative to the first gene's start codon

Regulated operons:
Operon copZ-RHA1_ro03536-copA-csoR-copB
  Site: ATACGGTAGGGGGGTAT at -63 (score 5.3)
  copZ (RHA1_ro03535): Putative copper chaperone CopZ
  RHA1_ro03536: Putative secreted protein
  copA (RHA1_ro03537): Copper-translocating P-type ATPase (EC 3.6.3.4)
  csoR (RHA1_ro03538): Copper resistance transcriptional regulator CsoR, CsoR family
  copB (RHA1_ro03539): Copper-translocating P-type ATPase (EC 3.6.3.4)
